Sncb (MGI:MGI:1889011)
Organism: Mus musculus
Type: Gene Ontology causal activity model

Annotated activities:
- Sncb acts causally upstream of or within dopamine metabolic process (occurs in corpus striatum) [PMID 15465911]
- Sncb acts causally upstream of or within chemical synaptic transmission (occurs in hippocampus) [PMID 20974939]
- Sncb acts causally upstream of or within synapse organization (occurs in hippocampus CA3) [PMID 20974939]
- Sncb acts causally upstream of or within negative regulation of neuron apoptotic process [PMID 16269331]
Other statements:
- Sncb (located in mitochondrion (part of brain)) [PMID 14651853]
- Sncb (located in mitochondrion (part of heart)) [PMID 14651853]
- Sncb (located in mitochondrion (part of liver)) [PMID 14651853]
- Sncb (located in mitochondrion (part of metanephros)) [PMID 14651853]
- Sncb (located in synapse) [PMID 10964942]